L-histidine biosynthesis in Streptomyces avermitilis (strain ATCC 31267 / DSM 46492 / JCM 5070 / NBRC 14893 / NCIMB 12804 / NRRL 8165 / MA-4680)

Class: Amino-acid biosynthesis

Sub-pathway: L-histidine from 5-phospho-alpha-D-ribose 1-diphosphate
Step 1 of 9: ATP phosphoribosyltransferase, gene hisG (SAV_6907), UniProt Q827L7, EC 2.4.2.17
  1-(5-phospho-beta-D-ribosyl)-ATP + diphosphate = 5-phospho-alpha-D-ribose 1-diphosphate + ATP [RHEA:18473]
  Cofactors: Mg(2+)
  Regulation: Feedback inhibited by histidine.
  Location: Cytoplasm
  Evidence for the pathway: by sequence model
Step 2 of 9: Phosphoribosyl-ATP pyrophosphatase, gene hisE (SAV_6906), UniProt Q827L8, EC 3.6.1.31
  1-(5-phospho-beta-D-ribosyl)-ATP + H2O = 1-(5-phospho-beta-D-ribosyl)-5'-AMP + diphosphate + H(+) [RHEA:22828]
  Location: Cytoplasm
  Evidence for the pathway: by sequence model
Step 3 of 9: Phosphoribosyl-AMP cyclohydrolase, gene hisI (SAV_6170), UniProt Q82A89, EC 3.5.4.19
  1-(5-phospho-beta-D-ribosyl)-5'-AMP + H2O = 1-(5-phospho-beta-D-ribosyl)-5-[(5-phospho-beta-D-ribosylamino)methylideneamino]imidazole-4-carboxamide [RHEA:20049]
  Cofactors: Mg(2+), Zn(2+)
  Location: Cytoplasm
  Function: Catalyzes the hydrolysis of the adenine ring of phosphoribosyl-AMP.
  Evidence for the pathway: by sequence model
Step 4 of 9: Phosphoribosyl isomerase A, gene priA (SAV_6158), UniProt Q82AA1, EC 5.3.1.16, 5.3.1.24
  1-(5-phospho-beta-D-ribosyl)-5-[(5-phospho-beta-D-ribosylamino)methylideneamino]imidazole-4-carboxamide = 5-[(5-phospho-1-deoxy-D-ribulos-1-ylimino)methylamino]-1-(5-phospho-beta-D-ribosyl)imidazole-4-carboxamide [RHEA:15469]
  N-(5-phospho-beta-D-ribosyl)anthranilate = 1-(2-carboxyphenylamino)-1-deoxy-D-ribulose 5-phosphate [RHEA:21540]
  Location: Cytoplasm
  Function: Involved in both the histidine and tryptophan biosynthetic pathways.
  Evidence for the pathway: by sequence model
Step 5 of 9: Imidazole glycerol phosphate synthase subunit HisF, gene hisF (SAV_6160), UniProt Q82A99, EC 4.3.2.10
  5-[(5-phospho-1-deoxy-D-ribulos-1-ylimino)methylamino]-1-(5-phospho-beta-D-ribosyl)imidazole-4-carboxamide + L-glutamine = D-erythro-1-(imidazol-4-yl)glycerol 3-phosphate + 5-amino-1-(5-phospho-beta-D-ribosyl)imidazole-4-carboxamide + L-glutamate + H(+) [RHEA:24793]
  Location: Cytoplasm
  Evidence for the pathway: by sequence model
Step 5 of 9: Imidazole glycerol phosphate synthase subunit HisH, gene hisH (SAV_6157), UniProt Q82AA2, EC 4.3.2.10, 3.5.1.2
  5-[(5-phospho-1-deoxy-D-ribulos-1-ylimino)methylamino]-1-(5-phospho-beta-D-ribosyl)imidazole-4-carboxamide + L-glutamine = D-erythro-1-(imidazol-4-yl)glycerol 3-phosphate + 5-amino-1-(5-phospho-beta-D-ribosyl)imidazole-4-carboxamide + L-glutamate + H(+) [RHEA:24793]
  L-glutamine + H2O = L-glutamate + NH4(+) [RHEA:15889]
  Location: Cytoplasm
  Function: IGPS catalyzes the conversion of PRFAR and glutamine to IGP, AICAR and glutamate. The HisH subunit catalyzes the hydrolysis of glutamine to glutamate and ammonia as part of the synthesis of IGP and AICAR. The resulting ammonia molecule is channeled to the active site of HisF.
  Evidence for the pathway: by sequence model
Step 6 of 9: Imidazoleglycerol-phosphate dehydratase, gene hisB (SAV_6155), UniProt Q82AA4, EC 4.2.1.19
  D-erythro-1-(imidazol-4-yl)glycerol 3-phosphate = 3-(imidazol-4-yl)-2-oxopropyl phosphate + H2O [RHEA:11040]
  Location: Cytoplasm
  Evidence for the pathway: by sequence model
Step 7 of 9: Histidinol-phosphate aminotransferase, gene hisC (SAV_6154), UniProt Q82AA5, EC 2.6.1.9
  L-histidinol phosphate + 2-oxoglutarate = 3-(imidazol-4-yl)-2-oxopropyl phosphate + L-glutamate [RHEA:23744]
  Cofactors: pyridoxal 5'-phosphate
Step 9 of 9: Histidinol dehydrogenase, gene hisD (SAV_6153), UniProt Q82AA6, EC 1.1.1.23
  L-histidinol + 2 NAD(+) + H2O = L-histidine + 2 NADH + 3 H(+) [RHEA:20641]
  Cofactors: Zn(2+)
  Evidence for the pathway: by sequence model
